biphenyl
Mus musculus, Comparative Toxicogenomics Database, MeSH C010574

Effects on cell and tissue processes:
- biphenyl results in increased DNA catabolic process, endonucleolytic, in Colon (PMID 12160896)
- biphenyl results in increased DNA catabolic process, endonucleolytic, in Stomach (PMID 12160896)
- biphenyl results in increased DNA catabolic process, endonucleolytic, in Liver (PMID 12160896)
- biphenyl results in increased DNA catabolic process, endonucleolytic, in Kidney (PMID 12160896)
- biphenyl results in increased DNA catabolic process, endonucleolytic, in Urinary Bladder (PMID 12160896)
- biphenyl results in increased DNA catabolic process, endonucleolytic, in Lung (PMID 12160896)
- biphenyl results in increased DNA catabolic process, endonucleolytic, in Brain (PMID 12160896)
- biphenyl results in increased DNA catabolic process, endonucleolytic, in Bone Marrow (PMID 12160896)
